UDP-N-acetylmuramoylalanine--D-glutamate ligase (murD, PA4414)

Organism: Pseudomonas aeruginosa PAO1
Location: Cytoplasm
General function: Involved in ATP binding
Specific function: Cell wall formation. Catalyzes the addition of glutamate to the nucleotide precursor UDP-N-acetylmuramoyl-L-alanine (UMA)